Relations of Homo sapiens LINC00472 in Comparative Toxicogenomics Database, through Pathway Commons
Gene-to-gene relations here were derived automatically, often by joining two papers through a shared chemical. They need not mean that one gene acts on the other.

LINC00472 has its expression controlled by NOG [PMID 27188386].
LINC00472 is affected by acrolein [PMID 32699268]; aflatoxin B1 [PMID 27153756]; aldehyde [PMID 25014914]; alpha-pinene [PMID 32699268]; amiodarone [PMID 19774075]; aristolochic acid A [PMID 33212167]; benzo[a]pyrene [PMID 22316170, 27901495]; beryllium sulfate [PMID 35679967]; dorsomorphin [PMID 27188386]; ozone [PMID 32699268]; panobinostat [PMID 27188386]; pentanal [PMID 26079696]; phenylmercury acetate [PMID 26272509, 27188386]; silicon dioxide [PMID 25895662]; sodium dodecyl sulfate [PMID 31734321]; valproic acid [PMID 23179753, 24383497, 25192806, 25979313, 26272509, 27188386 and 1 more]; volatile organic compound [PMID 32699268].